Organism: Homo sapiens
Modification: cleavage

Substrates and sites (the sources may list a subunit or partner of the modifying enzyme):
- PMCH: Arg146 [HPRD; PMID 10037747]

Enzyme: PCSK7
Protein name: Proprotein convertase subtilisin/kexin type 7